RHEA:80623: 2-chlorophenol + NADH + O2 + H(+) = 3-chlorocatechol + NAD(+) + H2O

Left side:
- 2-chlorophenol: CHEBI:47083; formula C6H5ClO, charge 0; SMILES Oc1ccccc1Cl
- NADH [NADH(2−)]: CHEBI:57945; formula C21H27N7O14P2, charge -2; SMILES NC(=O)C1=CN([C@@H]2O[C@H](COP(=O)([O-])OP(=O)([O-])OC[C@H]3O[C@@H](n4cnc5c(N)ncnc54)[C@H](O)[C@@H]3O)[C@@H](O)[C@H]2O)C=CC1
- O2 [dioxygen]: CHEBI:15379; formula O2, charge 0; SMILES O=O
- H(+) [hydron]: CHEBI:15378; formula H, charge 1; SMILES [H+]
Right side:
- 3-chlorocatechol: CHEBI:27715; formula C6H5ClO2, charge 0; SMILES Oc1cccc(Cl)c1O
- NAD(+) [NAD(1−)]: CHEBI:57540; formula C21H26N7O14P2, charge -1; SMILES NC(=O)c1ccc[n+]([C@@H]2O[C@H](COP(=O)([O-])OP(=O)([O-])OC[C@H]3O[C@@H](n4cnc5c(N)ncnc54)[C@H](O)[C@@H]3O)[C@@H](O)[C@H]2O)c1
- H2O [water]: CHEBI:15377; formula H2O, charge 0; SMILES O
Reaction SMILES (left to right): OC1=C(Cl)C=CC=C1.NC(=O)C1=CN([C@@H]2O[C@H](COP(=O)([O-])OP(=O)([O-])OC[C@H]3O[C@@H](N4C=NC5=C4N=CN=C5N)[C@H](O)[C@@H]3O)[C@@H](O)[C@H]2O)C=CC1.O=O.[H+]>>OC1=CC=CC(Cl)=C1O.NC(=O)C1=CC=C[N+]([C@@H]2O[C@H](COP(=O)([O-])OP(=O)([O-])OC[C@H]3O[C@@H](N4C=NC5=C4N=CN=C5N)[C@H](O)[C@@H]3O)[C@@H](O)[C@H]2O)=C1.[H]O[H]
Status: approved, chemically balanced.

Literature: PMID:16597983
